MNXR156593: EX M00010

Reaction: (11Z,14Z,17Z)-eicosatrienoate (MNXM1108488) [side 1] = (11Z,14Z,17Z)-eicosatrienoate (MNXM1108488) [side 2]
Mass and charge balanced. Transport between compartments.
Compounds:
- (11Z,14Z,17Z)-eicosatrienoate (MNXM1108488; chebi:77223), C20H33O2, charge -1, SMILES CC/C=C\C/C=C\C/C=C\CCCCCCCCCC(=O)[O-]

The same reaction in each source database:
- BiGG EX_M00010_e (EX M00010): 11Z,14Z,17Z-Eicosatrienoic Acid [model boundary] = 11Z,14Z,17Z-Eicosatrienoic Acid [extracellular]
- BiGG HMR_0380 (HMR 0380): 11Z,14Z,17Z-Eicosatrienoic Acid [cytosol] = 11Z,14Z,17Z-Eicosatrienoic Acid [extracellular]
- VMH HMR_0380: 11,14,17-Eicosatrienoic acid [extracellular] => 11,14,17-Eicosatrienoic acid [cytosol]
- VMH HMR_9740: 11,14,17-Eicosatrienoic acid [lysosome] => 11,14,17-Eicosatrienoic acid [cytosol]
